# all-trans-retinyl ester 13-cis isomerohydrolase
KEGG ortholog K20991
Symbol: RPE65b
EC: 3.1.1.90

[Functional classification]
* KEGG Orthology (KO) > Not Included in Pathway or Brite > Unclassified: metabolism > Enzymes with EC numbers
* Enzymes > 3. Hydrolases > 3.1  Acting on ester bonds > 3.1.1  Carboxylic-ester hydrolases > 3.1.1.90  all-trans-retinyl ester 13-cis isomerohydrolase

[Genes in model organisms]
* Danio rerio (zebrafish): rpe65b

[References]
* Takahashi Y et al. An enzymatic mechanism for generating the precursor of endogenous 13-cis retinoic acid in the brain. FEBS J 278:973-87 (2011) PMID:21235714
